MNXR199150: reaction in the MetaNetX namespace

Reaction: (2R,3R)-dihydroquercetin = quercetin
Not balanced or not checked.
Compounds:
- (2R,3R)-dihydroquercetin (MNXM1370060; chebi:17948), C15H12O7, charge 0, SMILES O=C1C2=C(O)C=C(O)C=C2O[C@H](C2=CC=C(O)C(O)=C2)[C@H]1O
- quercetin (MNXM620; chebi:57694), C15H9O7, charge -1, SMILES O=C1C(O)=C(C2=CC(O)=C(O)C=C2)OC2=C1C(O)=CC([O-])=C2

The same reaction in each source database:
- KEGG R13067: Quercetin <=> Taxifolin
